Relations of Homo sapiens H6PD in Comparative Toxicogenomics Database, through Pathway Commons

H6PD is affected by 17beta-estradiol [PMID 22574217]; 4-hydroxynon-2-enal [PMID 20211231]; Arsenic [PMID 30746931]; Arsenic Trioxide [PMID 27829220]; CH-223191 [PMID 29704546]; Copper [PMID 24690739]; MeIQx [PMID 20816883]; N(alpha)-methyl-L-tryptophan [PMID 31054353]; Selenium [PMID 19244175]; Vitamin E [PMID 19244175]; acrylamide [PMID 32763439]; aflatoxin B1 [PMID 27153756, 30157460]; aristolochic acid A [PMID 33212167]; arsenite(3-) [PMID 33129825]; benzo[a]pyrene [PMID 27901495, 30157460]; benzo[e]pyrene [PMID 30157460]; bis(2-ethylhexyl) phthalate [PMID 31163220]; bisphenol A [PMID 24901218, 25181051, 29275510, 29718440, 30951980, 31601247 and 2 more]; bortezomib [PMID 20977926]; butanal [PMID 26079696]; cortisol [PMID 20410225]; cyclosporin A [PMID 20106945]; dicrotophos [PMID 28302478]; diethylstilbestrol [PMID 36621641]; disulfiram [PMID 24690739].
H6PD is affected by fulvestrant [PMID 31601247]; ivermectin [PMID 32959892]; ketoconazole [PMID 36621641]; malonaldehyde [PMID 20211231]; methapyrilene [PMID 30157460]; nickel atom [PMID 25583101]; paracetamol [PMID 21420995, 29067470]; pentanal [PMID 26079696]; potassium dichromate [PMID 23718831]; silicon dioxide [PMID 25351596, 25895662]; temozolomide [PMID 31758290]; testosterone [PMID 20410225]; valproic acid [PMID 25979313, 29154799]; zidovudine [PMID 20032539].